androstane-3,17-dione
Cricetinae, Comparative Toxicogenomics Database, MeSH C006576

Effects on cell and tissue processes:
- androstane-3,17-dione results in increased lipid biosynthetic process, in Ear, Sebaceous Glands (PMID 6847239)
